Organism: Mus musculus

Ligands in cell-cell communication lists:
- Agt (Angiotensinogen): listed by NicheNet v1; predicted
- Apln (Apelin): listed by NicheNet v1; predicted
- Ccl19 (C-C motif chemokine 19): listed by NicheNet v1; predicted
- Ccl20 (C-C motif chemokine 20): listed by NicheNet v1; predicted
- Ccl21a (C-C motif chemokine 21a): listed by NicheNet v1; predicted
- Ccl25 (C-C motif chemokine 25): listed by NicheNet v1; predicted
- Ccl28 (C-C motif chemokine 28): listed by NicheNet v1; predicted
- Ccl5 (C-C motif chemokine 5): listed by NicheNet v1; predicted
- Cort (Cortistatin): listed by NicheNet v1; predicted
- Cxcl1 (Growth-regulated alpha protein): listed by NicheNet v1; predicted
- Cxcl10 (C-X-C motif chemokine 10): listed by NicheNet v1; predicted
- Cxcl11 (C-X-C motif chemokine 11): listed by NicheNet v1; predicted
- Cxcl12 (Stromal cell-derived factor 1): listed by NicheNet v1; predicted
- Cxcl13 (C-X-C motif chemokine 13): listed by NicheNet v1; predicted
- Cxcl16 (C-X-C motif chemokine 16): listed by NicheNet v1; predicted
- Cxcl2 (C-X-C motif chemokine 2): listed by NicheNet v1; predicted
- Cxcl5 (C-X-C motif chemokine 5): listed by NicheNet v1; predicted
- Cxcl9 (C-X-C motif chemokine 9): listed by NicheNet v1; predicted
- Gal (Galanin peptides): listed by NicheNet v1; predicted
- Gm13306: listed by NicheNet v1; predicted
- Hc: listed by NicheNet v1; predicted
- Insl5 (Insulin-like peptide INSL5): listed by NicheNet v1; predicted
- Npy (Pro-neuropeptide Y): listed by NicheNet v1; predicted
- Pdyn (Proenkephalin-B): listed by NicheNet v1; predicted
- Penk (Proenkephalin-A): listed by NicheNet v1; predicted
- Pf4 (Platelet factor 4): listed by NicheNet v1; predicted
- Pmch (Pro-MCH): listed by NicheNet v1; predicted
- Pnoc (Prepronociceptin): listed by NicheNet v1; predicted
- Pomc (Pro-opiomelanocortin): listed by NicheNet v1; predicted
- Ppbp: listed by NicheNet v1; predicted
- Ppy (Pancreatic polypeptide prohormone): listed by NicheNet v1; predicted
- Pyy (Peptide YY): listed by NicheNet v1; predicted
- Rln3 (Relaxin-3): listed by NicheNet v1; predicted
- Saa1 (Serum amyloid A-1 protein): listed by NicheNet v1; predicted
- Sst (Somatostatin): listed by NicheNet v1; predicted

Receptor: Tas2r114
Protein name: Taste receptor type 2 member 114